Increase, Insulin resistance leads to Metabolic syndrome
Key event relationship 3180, AOP-Wiki
Upstream event: Increase, Insulin resistance
Downstream event: Metabolic syndrome

Part of:
- ERa inactivation alters mitochondrial functions and insulin signalling in skeletal muscle and leads to insulin resistance and metabolic syndrome (AOP 497)